ZNF193: innate immunity interactions
Curated in InnateDB. Organism: Homo sapiens.

ZNF193 interacts with ZNF24 (physical association). anti tag coimmunoprecipitation, epithelial cell, embryonic kidney cell line, PMID 26186194